Level of organisation: Molecular
Cell type: eukaryotic cell
Component: process gene expression (GO:0010467), object nuclear hormone receptor FTZ-F1 (fruit fly) (PR:P33244), action increased
Upstream events: Increase, Nuclear receptor E75b gene expression
Downstream events: Decrease, Circulating ecdysis triggering hormone

Name: Decrease, Fushi tarazu factor-1 gene expression
Key event 1265, AOP-Wiki

Part of:
- Ecdysone receptor agonism leading to mortality via suppression of Ftz-f1 (AOP 4, as key event)